Relations of Homo sapiens MAP3K4 in Comparative Toxicogenomics Database, through Pathway Commons
Gene-to-gene relations here were derived automatically, often by joining two papers through a shared chemical. They need not mean that one gene acts on the other.

MAP3K4 has its expression controlled by IGF1R [PMID 23094148]; NOG [PMID 27188386].
MAP3K4 has its state changed by AQP7 [PMID 11972053, 32406909]; AQP9 [PMID 11972053, 19341753, 32406909]; AS3MT [PMID 28537708, 32406909]; CTSL [PMID 23968587, 32406909]; GSTO1 [PMID 16930657, 32406909]; OGA; PNP [PMID 12928150, 19248796, 32406909]; SLCO1B1 [PMID 16479312, 32406909].
MAP3K4 is affected by 17beta-estradiol [PMID 18692832, 23094148]; 2,2',4,4'-Tetrabromodiphenyl ether [PMID 31675489]; 2,4,6-tribromophenol [PMID 31675489]; 2,4-dibromophenyl 2,4,6-tribromophenyl ether [PMID 31675489]; 2-methylcholine [PMID 21179406]; 3,3',5,5'-tetrabromobisphenol A [PMID 31675489]; Arsenic [PMID 25304211]; CGP 52608 [PMID 28238834]; Copper [PMID 30911355]; FR900359 [PMID 37730182]; N(alpha)-methyl-L-tryptophan [PMID 31054353]; N-methyl-4-phenylpyridinium [PMID 25234470]; Resveratrol [PMID 23557933]; Vanadium [PMID 19000753]; aristolochic acid A [PMID 33212167]; arsenite(3-) [PMID 32406909]; bisphenol A [PMID 31601247, 31675489]; caffeine [PMID 35688186]; chelator [PMID 30911355]; cisplatin [PMID 27514524]; copper(II) sulfate [PMID 19549813]; decabromodiphenyl ether [PMID 31675489]; dorsomorphin [PMID 27188386]; doxorubicin [PMID 29803840]; enzyme inhibitor [PMID 23301498].
MAP3K4 is affected by formaldehyde [PMID 20655997]; ivermectin [PMID 32959892]; progesterone [PMID 18692832, 20864642]; quercetin [PMID 21632981, 27514524]; trichostatin A [PMID 24935251, 26272509, 27188386]; valproic acid [PMID 19101580, 21427059, 23179753, 25979313, 26272509, 27188386 and 1 more].
MAP3K4 is in a complex with G3BP1; RORA.